CYBB (Homo sapiens): relations recorded in PathBank
These relations were computed from reaction records, so a cited paper may support only one of the underlying steps.

CYBB catalyses a step that follows the step catalysed by AOC1; AOX1; IL4I1; MAOA; PNPO; SLC5A5.